Organism: Homo sapiens

Receptors in cell-cell communication lists:
- ADORA1 (Adenosine receptor A1): listed by CellChatDB v2; Adenosine signalling; non-protein signaling; PMID 32514148
- ADORA2A (Adenosine receptor A2a): listed by CellChatDB v2; Adenosine signalling; non-protein signaling; PMID 32514148
- ADORA2B (Adenosine receptor A2b): listed by CellChatDB v2; Adenosine signalling; non-protein signaling; PMID 32514148
- ADORA3 (Adenosine receptor A3): listed by CellChatDB v2; Adenosine signalling; non-protein signaling; PMID 32514148

Ligand: SLC29A3+NT5E